# Egln2, egl-9 family hypoxia-inducible factor 2 (Mus musculus)

Lipid-related gene in the LIPID MAPS Proteome Database (LMP000357). Gene ID 112406. UniProt Q80X29.

Synonyms: 0610011A13Rik; C85656; Hif-p4h-1; Ier4; Phd1; SM-20
Map Location: 7 A3 7 15.83 cM
GO function: iron ion binding (IEA); L-ascorbic acid binding (IEA); oxidoreductase activity, acting on paired donors, with incorporation or reduction of molecular oxygen, 2-oxoglutarate as one donor, and incorporation of one atom each of oxygen into both donors (ISS); oxygen sensor activity (ISS); peptidyl-proline 4-dioxygenase activity (IEA)
GO process: cell redox homeostasis (ISS); peptidyl-proline hydroxylation to 4-hydroxy-L-proline (IEA); positive regulation of protein catabolic process (IEA); regulation of neuron apoptotic process (IEA); response to hypoxia (ISS)
GO component: cytosol (IEA); nucleus (ISS)
Domains: Oxoglutarate/iron-dependent dioxygenase; Prolyl 4-hydroxylase, alpha subunit